BioModels BIOMD0000000015: Curto1998 - purine metabolism

Organism: Homo sapiens
Publication: PMID 9664759
Annotated as: KEGG hsa00230, Reactome REACT_522, GO:0006144

Curto1998 - purine metabolism
This is a purine metabolism model that is geared toward studies of gout.
The model uses Generalized Mass Action (GMA; i.e. power law) descriptions of reaction rate laws.
Such descriptions are local approximations that assume independent substrate binding.
This model is described in the article:
Mathematical models of purine metabolism in man.
Curto R, Voit EO, Sorribas A, Cascante M.
Math Biosci 1998 Jul; 151(1): 1-49
Abstract:
Experimental and clinical data on purine metabolism are collated and analyzed with three mathematical models. The first model is the result of an attempt to construct a traditional kinetic model based on Michaelis-Menten rate laws. This attempt is only partially successful, since kinetic information, while extensive, is not complete, and since qualitative information is difficult to incorporate into this type of model. The data gaps necessitate the complementation of the Michaelis-Menten model with other functional forms that can incorporate different types of data. The most convenient and established representations for this purpose are rate laws formulated as power-law functions, and these are used to construct a Complemented Michaelis-Menten (CMM) model. The other two models are pure power-law-representations, one in the form of a Generalized Mass Action (GMA) system, and the other one in the form of an S-system. The first part of the paper contains a compendium of experimental data necessary for any model of purine metabolism. This is followed by the formulation of the three models and a comparative analysis. For physiological and moderately pathological perturbations in metabolites or enzymes, the results of the three models are very similar and consistent with clinical findings. This is an encouraging result since the three models have different structures and data requirements and are based on different mathematical assumptions. Significant enzyme deficiencies are not so well modeled by the S-system model. The CMM model captures the dynamics better, but judging by comparisons with clinical observations, the best model in this case is the GMA model. The model results are discussed in some detail, along with advantages and disadvantages of each modeling strategy.

Compartments: cell (size 1) GO:0005623

Species
- phosphoribosylpyrophosphate: symbol PRPP; initial 5.01742; CHEBI:17111; KEGG C00119
- inosine monophosphate: symbol IMP; initial 98.2634; CHEBI:17202; KEGG C00130
- adenylosuccinate: symbol SAMP; initial 0.198189; CHEBI:15919; KEGG C03794
- ATP_ADP_AMP_Ado: symbol ATP; initial 2475.35; CHEBI:15422; CHEBI:16335; CHEBI:16027; CHEBI:16761; KEGG C00008; KEGG C00212; KEGG C00020; KEGG C00002
- s-adenosyl-L-methionine: symbol SAM; initial 3.99187; CHEBI:15414; KEGG C00019
- adenine: symbol Ade; initial 0.98473; CHEBI:16708; KEGG C00147
- xanthosine monophosphate: symbol XMP; initial 24.793; CHEBI:15652; KEGG C00655
- GTP_GDP_GMP: symbol GTP; initial 410.223; KEGG C00035; KEGG C00144; KEGG C00044; CHEBI:17552; CHEBI:17345; CHEBI:15996
- dATP_dADP_dAMP_dAdo: symbol dATP; initial 6.01413; KEGG C00131; KEGG C00206; KEGG C00360; KEGG C00559; CHEBI:16284; CHEBI:16174; CHEBI:17256; CHEBI:17713
- dGTP_dGDP_dGMP: symbol dGTP; initial 3.02581; KEGG C00286; KEGG C00362; KEGG C00361; CHEBI:16497; CHEBI:28862; CHEBI:16192
- RNA: initial 28680.5; KEGG C00046
- DNA: initial 5179.34; KEGG C00039; CHEBI:16991
- dIno_Ino_HX: symbol HX; initial 9.51785; KEGG C00262; KEGG C05512; KEGG C00294; CHEBI:17596; CHEBI:17368; CHEBI:28997
- xanthine: symbol Xa; initial 5.05941; CHEBI:17712; KEGG C00385
- guanine: symbol Gua; initial 5.50638; KEGG C00242; KEGG C00330; KEGG C00387; CHEBI:16450; CHEBI:16235; CHEBI:17172
- uric acid: symbol UA; initial 100.293; CHEBI:17775; KEGG C00366
- ribose-5-phosphate: symbol R5P; initial 18; fixed; CHEBI:17797; KEGG C00117
- phosphate: symbol Pi; initial 1400; fixed; CHEBI:18367; KEGG C00009

Reactions
1. ada: ATP_ADP_AMP_Ado => dIno_Ino_HX
   rate = aada * ATP^fada4
   with aada = 0.001062, fada4 = 0.97
   EC 3.5.4.4, KEGG R01560, Reactome REACT_1687
2. ade: adenine => (nothing)
   rate = aade * Ade^fade6
   with aade = 0.01, fade6 = 0.55
   GO:0006146
3. adna: dATP_dADP_dAMP_dAdo => DNA
   modifier: dGTP_dGDP_dGMP (raises the rate)
   rate = aadna * dATP^fdnap9 * dGTP^fdnap10
   with aadna = 3.2789, fdnap9 = 0.42, fdnap10 = 0.33
   EC 2.7.7.7, KEGG R00375
4. adrnr: ATP_ADP_AMP_Ado => dATP_dADP_dAMP_dAdo
   modifiers: dGTP_dGDP_dGMP (raises the rate), dATP_dADP_dAMP_dAdo
   rate = aadrnr * ATP^fadrnr4 * dATP^fadrnr9 * dGTP^fadrnr10
   with aadrnr = 0.0602, fadrnr4 = 0.1, fadrnr9 = -0.3, fadrnr10 = 0.87
   EC 1.17.4.2, EC 1.17.4.1, KEGG R02017, KEGG R02014, Reactome REACT_2136
5. ampd: ATP_ADP_AMP_Ado => inosine monophosphate
   modifiers: GTP_GDP_GMP (lowers the rate), phosphate (lowers the rate)
   rate = aampd * ATP^fampd4 * GTP^fampd8 * Pi^fampd18
   with aampd = 0.02688, fampd4 = 0.8, fampd8 = -0.03, fampd18 = -0.1
   KEGG R00181, EC 3.5.4.6
6. aprt: phosphoribosylpyrophosphate + adenine => ATP_ADP_AMP_Ado
   modifier: ATP_ADP_AMP_Ado
   rate = aaprt * PRPP^faprt1 * ATP^faprt4 * Ade^faprt6
   with aaprt = 233.8, faprt1 = 0.5, faprt4 = -0.8, faprt6 = 0.75
   EC 2.4.2.7, KEGG R00190
7. arna: ATP_ADP_AMP_Ado => RNA
   modifier: GTP_GDP_GMP (raises the rate)
   rate = aarna * ATP^frnap4 * GTP^frnap8
   with aarna = 614.5, frnap4 = 0.05, frnap8 = 0.13
   EC 2.7.7.6, KEGG R00435
8. asuc: inosine monophosphate => adenylosuccinate
   modifiers: ATP_ADP_AMP_Ado (lowers the rate), GTP_GDP_GMP (raises the rate), phosphate (lowers the rate)
   rate = aasuc * IMP^fasuc2 * ATP^fasuc4 * GTP^fasuc8 * Pi^fasuc18
   with aasuc = 3.5932, fasuc2 = 0.4, fasuc4 = -0.24, fasuc8 = 0.2, fasuc18 = -0.05
   EC 6.3.4.4, KEGG R01135, Reactome REACT_42
9. asli: adenylosuccinate => ATP_ADP_AMP_Ado
   modifier: ATP_ADP_AMP_Ado
   rate = aasli * SAMP^fasli3 * ATP^fasli4
   with aasli = 66544, fasli3 = 0.99, fasli4 = -0.95
   EC 4.3.2.2, KEGG R01083, Reactome REACT_1042
10. dada: dATP_dADP_dAMP_dAdo => dIno_Ino_HX
   rate = adada * dATP^fdada9
   with adada = 0.03333, fdada9 = 1
   EC 3.5.4.4, KEGG R02556, Reactome REACT_2135
11. den: phosphoribosylpyrophosphate => inosine monophosphate
   modifiers: dGTP_dGDP_dGMP, inosine monophosphate, ATP_ADP_AMP_Ado (lowers the rate), GTP_GDP_GMP (lowers the rate), phosphate (lowers the rate)
   rate = aden * PRPP^fden1 * IMP^fden2 * ATP^fden4 * GTP^fden8 * Pi^fden18
   with aden = 5.2728, fden1 = 2, fden2 = -0.06, fden4 = -0.25, fden8 = -0.2, fden18 = -0.08
   Reactome REACT_108, Reactome REACT_812, Reactome REACT_1463, Reactome REACT_589, Reactome REACT_1917, Reactome REACT_1509, Reactome REACT_740, Reactome REACT_285
12. dgnuc: dGTP_dGDP_dGMP => guanine
   rate = adgnuc * dGTP^fdgnuc10
   with adgnuc = 0.03333, fdgnuc10 = 1
   EC 3.1.3.5, KEGG R01968, Reactome REACT_1209
13. dnaa: DNA => dATP_dADP_dAMP_dAdo
   rate = adnaa * DNA^fdnan12
   with adnaa = 0.001938, fdnan12 = 1
   GO:0006308
14. dnag: DNA => dGTP_dGDP_dGMP
   rate = adnag * DNA^fdnan12
   with adnag = 0.001318, fdnan12 = 1
   GO:0006308
15. gdna: dGTP_dGDP_dGMP => DNA
   modifier: dATP_dADP_dAMP_dAdo (raises the rate)
   rate = agdna * dATP^fdnap9 * dGTP^fdnap10
   with agdna = 2.2296, fdnap9 = 0.42, fdnap10 = 0.33
   KEGG R00376, EC 2.7.7.7
16. gdrnr: GTP_GDP_GMP => dGTP_dGDP_dGMP
   modifiers: dATP_dADP_dAMP_dAdo (lowers the rate), dGTP_dGDP_dGMP
   rate = agdrnr * GTP^fgdrnr8 * dATP^fgdrnr9 * dGTP^fgdrnr10
   with agdrnr = 0.1199, fgdrnr8 = 0.4, fgdrnr9 = -1.2, fgdrnr10 = -0.39
   EC 1.17.4.2, EC 1.17.4.1, KEGG R02019, KEGG R02020, Reactome REACT_906
17. gmpr: GTP_GDP_GMP => inosine monophosphate
   modifiers: xanthosine monophosphate (lowers the rate), ATP_ADP_AMP_Ado (lowers the rate), inosine monophosphate
   rate = agmpr * IMP^fgmpr2 * ATP^fgmpr4 * XMP^fgmpr7 * GTP^fgmpr8
   with agmpr = 0.3005, fgmpr2 = -0.15, fgmpr4 = -0.07, fgmpr7 = -0.76, fgmpr8 = 0.7
   EC 1.7.1.7, KEGG R01134
18. gmps: xanthosine monophosphate => GTP_GDP_GMP
   modifier: ATP_ADP_AMP_Ado (raises the rate)
   rate = agmps * ATP^fgmps4 * XMP^fgmps7
   with agmps = 0.3738, fgmps4 = 0.12, fgmps7 = 0.16
   EC 6.3.5.2, KEGG R01231, Reactome REACT_628
19. gnuc: GTP_GDP_GMP => guanine
   modifier: phosphate (lowers the rate)
   rate = agnuc * GTP^fgnuc8 * Pi^fgnuc18
   with agnuc = 0.2511, fgnuc8 = 0.9, fgnuc18 = -0.34
   EC 3.1.3.5, KEGG R01227, Reactome REACT_1774
20. gprt: guanine + phosphoribosylpyrophosphate => GTP_GDP_GMP
   modifier: GTP_GDP_GMP
   rate = agprt * PRPP^fgprt1 * GTP^fgprt8 * Gua^fgprt15
   with agprt = 361.69, fgprt1 = 1.2, fgprt8 = -1.2, fgprt15 = 0.42
   EC 2.4.2.7, KEGG R01229
21. grna: GTP_GDP_GMP => RNA
   modifier: ATP_ADP_AMP_Ado (raises the rate)
   rate = agrna * ATP^frnap4 * GTP^frnap8
   with agrna = 409.6, frnap4 = 0.05, frnap8 = 0.13
   EC 2.7.7.6, KEGG R00441
22. gua: guanine => xanthine
   rate = agua * Gua^fgua15
   with agua = 0.4919, fgua15 = 0.5
   EC 3.5.4.3, KEGG R01676, Reactome REACT_1442
23. hprt: dIno_Ino_HX + phosphoribosylpyrophosphate => inosine monophosphate
   modifier: inosine monophosphate
   rate = ahprt * PRPP^fhprt1 * IMP^fhprt2 * HX^fhprt13
   with ahprt = 12.569, fhprt1 = 1.1, fhprt2 = -0.89, fhprt13 = 0.48
   EC 2.4.2.8, KEGG R01132
24. hx: dIno_Ino_HX => (nothing)
   rate = ahx * HX^fhx13
   with ahx = 0.003793, fhx13 = 1.12
   GO:0009114
25. hxd: dIno_Ino_HX => xanthine
   rate = ahxd * HX^fhxd13
   with ahxd = 0.2754, fhxd13 = 0.65
   EC 1.17.3.2, KEGG R01769, Reactome REACT_401
26. impd: inosine monophosphate => xanthosine monophosphate
   modifiers: GTP_GDP_GMP (lowers the rate), xanthosine monophosphate
   rate = aimpd * IMP^fimpd2 * XMP^fimpd7 * GTP^fimpd8
   with aimpd = 1.2823, fimpd2 = 0.15, fimpd7 = -0.09, fimpd8 = -0.03
   EC 1.1.1.205, KEGG R01130, Reactome REACT_1488
27. inuc: inosine monophosphate => dIno_Ino_HX
   modifier: phosphate (lowers the rate)
   rate = ainuc * IMP^finuc2 * Pi^finuc18
   with ainuc = 0.9135, finuc2 = 0.8, finuc18 = -0.36
   KEGG R01126, Reactome REACT_430, EC 3.1.3.5
28. mat: ATP_ADP_AMP_Ado => s-adenosyl-L-methionine
   modifier: s-adenosyl-L-methionine
   rate = amat * ATP^fmat4 * SAM^fmat5
   with amat = 7.2067, fmat4 = 0.2, fmat5 = -0.6
   KEGG R00177, EC 2.5.1.6
29. polyam: s-adenosyl-L-methionine => adenine
   rate = apolyam * SAM^fpolyam5
   with apolyam = 0.29, fpolyam5 = 0.9
   KEGG R02869, KEGG R00178, KEGG R01401, EC 3.2.2.16, EC 2.5.1.22, EC 4.1.1.50, KEGG map00330
30. prpps: ribose-5-phosphate => phosphoribosylpyrophosphate
   modifiers: ATP_ADP_AMP_Ado (lowers the rate), GTP_GDP_GMP (lowers the rate), phosphate (raises the rate), phosphoribosylpyrophosphate
   rate = aprpps * PRPP^fprpps1 * ATP^fprpps4 * GTP^fprpps8 * R5P^fprpps17 * Pi^fprpps18
   with aprpps = 0.9, fprpps1 = -0.03, fprpps4 = -0.45, fprpps8 = -0.04, fprpps17 = 0.65, fprpps18 = 0.7
   KEGG R01049, EC 2.7.6.1
31. pyr: phosphoribosylpyrophosphate => (nothing)
   rate = apyr * PRPP^fpyr1
   with apyr = 1.2951, fpyr1 = 1.27
   KEGG R01870, Reactome REACT_33, KEGG map00240, EC 2.4.2.10
32. rnaa: RNA => ATP_ADP_AMP_Ado
   rate = arnaa * RNA^frnan11
   with arnaa = 0.06923, frnan11 = 1
   GO:0006401
33. rnag: RNA => GTP_GDP_GMP
   rate = arnag * RNA^frnan11
   with arnag = 0.04615, frnan11 = 1
   GO:0006401
34. trans: s-adenosyl-L-methionine => ATP_ADP_AMP_Ado
   rate = atrans * SAM^ftrans5
   with atrans = 8.8539, ftrans5 = 0.33
   GO:0008757
35. ua: uric acid => (nothing)
   rate = aua * UA^fua16
   with aua = 8.744e-05, fua16 = 2.21
   GO:0007588
36. x: xanthine => (nothing)
   rate = ax * Xa^fx14
   with ax = 0.0012, fx14 = 2
   GO:0009115
37. xd: xanthine => uric acid
   rate = axd * Xa^fxd14
   with axd = 0.949, fxd14 = 0.55
   KEGG R02107, Reactome REACT_624, EC 1.17.3.2